RHEA:74459: 1-O-(1Z-hexadecenyl)-sn-glycero-3-phosphoethanolamine(out) + H(+)(out) = 1-O-(1Z-hexadecenyl)-sn-glycero-3-phosphoethanolamine(in) + H(+)(in)

Left side:
- 1-O-(1Z-hexadecenyl)-sn-glycero-3-phosphoethanolamine [1-[(E)-hexadec-1-enyl]-sn-glycero-3-phosphoethanolamine zwitterion] (outside): CHEBI:133139; formula C21H44NO6P, charge 0; SMILES CCCCCCCCCCCCCC/C=C/OC[C@@H](O)COP(=O)([O-])OCC[NH3+]
- H(+) [hydron] (outside): CHEBI:15378; formula H, charge 1; SMILES [H+]
Right side:
- 1-O-(1Z-hexadecenyl)-sn-glycero-3-phosphoethanolamine [1-[(E)-hexadec-1-enyl]-sn-glycero-3-phosphoethanolamine zwitterion] (inside): CHEBI:133139; formula C21H44NO6P, charge 0; SMILES CCCCCCCCCCCCCC/C=C/OC[C@@H](O)COP(=O)([O-])OCC[NH3+]
- H(+) [hydron] (inside): CHEBI:15378; formula H, charge 1; SMILES [H+]
Reaction SMILES (left to right): CCCCCCCCCCCCCC/C=C/OC[C@@H](O)COP(=O)([O-])OCC[NH3+].[H+]>>CCCCCCCCCCCCCC/C=C/OC[C@@H](O)COP(=O)([O-])OCC[NH3+].[H+]
Status: approved, transport across a membrane, chemically balanced.
Specific form of: a 1-O-(1Z-alkenyl)-sn-glycero-3-phosphoethanolamine(out) + H(+)(out) = a 1-O-(1Z-alkenyl)-sn-glycero-3-phosphoethanolamine(in) + H(+)(in) (RHEA:74455)

Enzymes curated in Swiss-Prot (4 proteins, 4 organisms):
- Homo sapiens (Human): SPNS1, Protein spinster homolog 1 (Q9H2V7; experimental; PMID:36161949)
- Mus musculus (Mouse): Spns1, Protein spinster homolog 1 (Q8R0G7; experimental; PMID:36161949)
- Bos taurus (Bovine): SPNS1, Protein spinster homolog 1 (Q08DX7; by similarity)
- Rattus norvegicus (Rat): Spns1, Protein spinster homolog 1 (Q2YDU8; by similarity)

Literature: PMID:36161949
